2-deoxy-D-ribose 1-phosphate degradation in Bacillus cereus (strain Q1)

Class: Carbohydrate degradation

Sub-pathway: D-glyceraldehyde 3-phosphate and acetaldehyde from 2-deoxy-alpha-D-ribose 1-phosphate
Step 1 of 2: Phosphopentomutase, gene deoB (BCQ_3878), UniProt B9IWV1, EC 5.4.2.7
  2-deoxy-alpha-D-ribose 1-phosphate = 2-deoxy-D-ribose 5-phosphate [RHEA:27658]
  alpha-D-ribose 1-phosphate = D-ribose 5-phosphate [RHEA:18793]
  Cofactors: Mn(2+)
  Location: Cytoplasm
  Evidence for the pathway: by sequence model
Step 2 of 2: Deoxyribose-phosphate aldolase, gene deoC (BCQ_1887), UniProt B9IXA5, EC 4.1.2.4
  2-deoxy-D-ribose 5-phosphate = D-glyceraldehyde 3-phosphate + acetaldehyde [RHEA:12821]
  Location: Cytoplasm
  Function: Catalyzes a reversible aldol reaction between acetaldehyde and D-glyceraldehyde 3-phosphate to generate 2-deoxy-D-ribose 5-phosphate.
  Evidence for the pathway: by sequence model
